MNXR189694: lactose galactohydrolase

Reaction: lactose + H2O = alpha-D-glucose + D-galactose
Mass and charge balanced.
Compounds:
- lactose (MNXM1104432; chebi:17716), C12H22O11, charge 0, SMILES OC[C@H]1O[C@@H](O[C@H]2[C@H](O)[C@@H](O)C(O)O[C@@H]2CO)[C@H](O)[C@@H](O)[C@H]1O
- H2O (WATER; mnx:WATER), H2O, charge 0, SMILES [H]O[H]
- alpha-D-glucose (MNXM1105027; chebi:17925), C6H12O6, charge 0, SMILES OC[C@H]1O[C@H](O)[C@H](O)[C@@H](O)[C@@H]1O
- D-galactose (MNXM1108176; chebi:4139), C6H12O6, charge 0, SMILES OC[C@H]1OC(O)[C@H](O)[C@@H](O)[C@H]1O
EC numbers: 3.2.1.108 (lactase); 3.2.1.23 (beta-galactosidase)

The same reaction in each source database:
- KEGG R01678 (lactose galactohydrolase): Lactose + H2O <=> alpha-D-Glucose + D-Galactose
- KEGG R06098: Lactose + H2O <=> alpha-D-Glucose + D-Galactose
